DTNB: pathway-derived functional interactions
Reactome functional interaction network. Organism: Homo sapiens.

DTNB is functionally linked, without direction, to [same complex, shared input] AGRN, DAG1, DMD, HSPG2, LAMA1, LAMA2, LAMB1, LAMC1, SGCA, SGCB, SGCD, SGCE, SGCG, SGCZ, SSPN, UTRN.
DTNB is functionally linked, without direction, to [same complex] SNTA1, SNTB1, SNTB2, SNTG2.